MNXR197367: L-Mimosine amidohydrolase

Reaction: L-mimosine (MNXM1106077) + H2O (WATER) = 3-hydroxy-4H-pyrid-4-one (MNXM722775) + L-serine (MNXM737787)
Mass and charge balanced.
EC numbers: 3.5.1.61 (Transferred entry: 4.3.3.8)

The same reaction in each source database:
- ModelSEED rxn03022 (L-Mimosine amidohydrolase; Mimosine amidohydrolase; R04350; mimosinase; mimosine amidohydrolase): H2O + L-Mimosine = L-Serine + 3-Hydroxy-4H-pyrid-4-one
- ModelSEED rxn39457 (L-Mimosine amidohydrolase): H2O + L-Mimosine = L-Serine + 3,4-Dihydroxypyridine
